# CTDSP2
Organism: Homo sapiens
Modification: dephosphorylation
Protein name: Carboxy-terminal domain RNA polymerase II polypeptide A small phosphatase 2

Substrates and sites (the sources may list a subunit or partner of the modifying enzyme):
SMAD1: Ser187 [DEPOD, SIGNOR; PMID 16882717, 17085434]; Ser195 [DEPOD, SIGNOR; PMID 16882717, 17085434]; Ser206 [DEPOD, SIGNOR; PMID 16882717, 17085434]; Ser214 [SIGNOR; PMID 17085434]
SMAD2: Thr8 [DEPOD; PMID 17035229, 17085434]; Thr220 [SIGNOR; PMID 17035229]; Ser245 [DEPOD, SIGNOR; PMID 17035229, 17085434]; Ser250 [DEPOD, SIGNOR; PMID 17035229, 17085434]; Ser255 [DEPOD, SIGNOR; PMID 17035229, 17085434]
SMAD3: Thr8 [DEPOD; PMID 17035229]; Ser204 [DEPOD, SIGNOR; PMID 17035229]; Ser208 [DEPOD, SIGNOR; PMID 17035229]; Ser213 [DEPOD, SIGNOR; PMID 17035229]